endotoxin, Escherichia coli
organism not stated, Comparative Toxicogenomics Database, MeSH C044101

Interactions in context:
- [Nanotubes, Carbon binds to ALB protein] inhibits the reaction [endotoxin, Escherichia coli results in increased expression of PTGS2 protein] (PMID 17709331)
